Organism: Homo sapiens

Complexes listed under this subunit:
- [this subunit] x3 [PDB; PDB:6eua]

Subunit: ANGPTL3